Target: ZNF713
Organism: Homo sapiens
Identifier: Q8N859
Protein name: Zinc finger protein 713

Regulation collected from pathway and interaction resources:
- Transcription factors without a cited paper, each regulates transcription of ZNF713: STAT1 [KEGG, PAZAR, DoRothEA confidence A]

Intercellular roles and location: intracellular